Crb1 PMID:12915475
Organism: Mus musculus
Type: Gene Ontology causal activity model

Steps, upstream to downstream:
1. activity of Crb1 [mutant phenotype: PMID 12915475]
   part of: post-embryonic retina morphogenesis in camera-type eye (part of retina morphogenesis in camera-type eye (part of visual perception)) [PMID 12915475]

2. activity of Crb1 [mutant phenotype: PMID 12915475]
   is causally upstream of or within step 3 (membrane organization) [mutant phenotype: PMID 12915475]

3. membrane organization
   part of: eye photoreceptor cell development [PMID 12915475]

4. activity of Crb1 [mutant phenotype: PMID 12915475]
   is causally upstream of or within step 5 (photoreceptor cell outer segment organization) [mutant phenotype: PMID 12915475]

5. photoreceptor cell outer segment organization
   part of: photoreceptor cell development (part of visual perception) [PMID 12915475]
Other statements:
- Crb1 (located in glial cell projection) [direct assay: PMID 129154]

Gene products: Crb1